A human signalling or metabolic network element (an asterisk marks a variant)

[Definition]
SEMA3A -> NES == (CDK5+CDK5R1) -| DCX == (TUBA+TUBB)

[Steps]
1. SEMA3A activates NES.
2. NES forms a complex with (CDK5+CDK5R1).
3. (CDK5+CDK5R1) inhibits DCX.
4. DCX forms a complex with (TUBA+TUBB) ((TUBA1A, TUBA1B, TUBA1C, TUBA3C, TUBA3D, TUBA3E, TUBA4A, TUBA8)+(TUBB, TUBB1, TUBB2A, TUBB2B, TUBB3, TUBB4A, TUBB4B, TUBB6, TUBB8)).

[Genes]
SEMA3A; semaphorin 3A (GeneID 10371)
NES; nestin (GeneID 10763)
CDK5; cyclin dependent kinase 5 (GeneID 1020)
CDK5R1; cyclin dependent kinase 5 regulatory subunit 1 (GeneID 8851)
DCX; doublecortin (GeneID 1641)
TUBA1A; tubulin alpha 1a (GeneID 7846)
TUBA1B; tubulin alpha 1b (GeneID 10376)
TUBA1C; tubulin alpha 1c (GeneID 84790)
TUBA3C; tubulin alpha 3c (GeneID 7278)
TUBA3D; tubulin alpha 3d (GeneID 113457)
TUBA3E; tubulin alpha 3e (GeneID 112714)
TUBA4A; tubulin alpha 4a (GeneID 7277)
TUBA8; tubulin alpha 8 (GeneID 51807)
TUBB; tubulin beta class I (GeneID 203068)
TUBB1; tubulin beta 1 class VI (GeneID 81027)
TUBB2A; tubulin beta 2A class IIa (GeneID 7280)
TUBB2B; tubulin beta 2B class IIb (GeneID 347733)
TUBB3; tubulin beta 3 class III (GeneID 10381)
TUBB4A; tubulin beta 4A class IVa (GeneID 10382)
TUBB4B; tubulin beta 4B class IVb (GeneID 10383)
TUBB6; tubulin beta 6 class V (GeneID 84617)
TUBB8; tubulin beta 8 class VIII (GeneID 347688)

Name of this network: SEMA3A-DCX axon guidance signaling
KEGG network element N01857, Homo sapiens
Type: Reference

[Network maps]
Cytoskeleton in neurons (nt06541)

[References]
Sanchez-Huertas C and Herrera E. With the Permission of Microtubules: An Updated Overview on Microtubule Function During Axon Pathfinding. Front Mol Neurosci 14:759404 (2021) doi:10.3389/fnmol.2021.759404
Bott CJ et al. Nestin Selectively Facilitates the Phosphorylation of the Lissencephaly-Linked Protein Doublecortin (DCX) by cdk5/p35 to Regulate Growth Cone Morphology and  Sema3a Sensitivity in Developing Neurons. J Neurosci 40:3720-3740 (2020) doi:10.1523/JNEUROSCI.2471-19.2020
Tanaka T et al. Cdk5 phosphorylation of doublecortin ser297 regulates its effect on neuronal migration. Neuron 41:215-27 (2004) doi:10.1016/s0896-6273(03)00852-3
